Transport; Inner Membrane in Escherichia coli O157:H7 str. TW14359
Subsystem of iECSP_1301, a genome-scale metabolic model of Escherichia coli O157:H7 str. TW14359. It holds 11 reactions.

1. Butyrate transport via proton symport, reversible (periplasm)
   Butyrate (n-C4:0) [periplasm] + H+ [periplasm] <=> Butyrate (n-C4:0) [cytosol] + H+ [cytosol]

2. 2-O-alpha-mannosyl-D-glycerate transport via PEP:Pyr PTS (periplasm)
   2(alpha-D-Mannosyl)-D-glycerate [periplasm] + Phosphoenolpyruvate [cytosol] => 2(alpha-D-Mannosyl-6-phosphate)-D-glycerate [cytosol] + Pyruvate [cytosol]

3. L-idonate transport via proton symport, reversible (periplasm), EC 3.6.3
   H+ [periplasm] + L-Idonate [periplasm] <=> H+ [cytosol] + L-Idonate [cytosol]

4. 5-Dehydro-D-gluconate transport via proton symport, reversible (periplasm)
   5-Dehydro-D-gluconate [periplasm] + H+ [periplasm] <=> 5-Dehydro-D-gluconate [cytosol] + H+ [cytosol]

5. L-xylulose transport in via proton symport (periplasm)
   H+ [periplasm] + L-Xylulose [periplasm] => H+ [cytosol] + L-Xylulose [cytosol]

6. D-allose transport via ABC system (periplasm)
   D-Allose [periplasm] + ATP [cytosol] + H2O [cytosol] => ADP [cytosol] + D-Allose [cytosol] + H+ [cytosol] + Phosphate [cytosol]

7. Xanthosine transport via proton symport (periplasm)
   H+ [periplasm] + Xanthosine [periplasm] <=> H+ [cytosol] + Xanthosine [cytosol]

8. Uridine transport in via proton symport (periplasm)
   H+ [periplasm] + Uridine [periplasm] <=> H+ [cytosol] + Uridine [cytosol]

9. S-methylmethionine permease (periplasm)
   H+ [periplasm] + S-Methyl-L-methionine [periplasm] => H+ [cytosol] + S-Methyl-L-methionine [cytosol]

10. Acetoacetate transport via proton symport  (periplasm)
   Acetoacetate [periplasm] + H+ [periplasm] <=> Acetoacetate [cytosol] + H+ [cytosol]

11. Cytidine transport in via proton symport (periplasm)
   Cytidine [periplasm] + H+ [periplasm] <=> Cytidine [cytosol] + H+ [cytosol]